otpb (ZFIN:ZDB-GENE-990708-7)
GO-CAM causal activity model. Organism: Danio rerio.

Annotated activities:
- otpb acts causally upstream of or within neuron differentiation [PMID 24073233]
- otpb acts causally upstream of or within hypothalamus development [PMID 18003738]
- otpb acts causally upstream of or within forebrain neuron development [PMID 17481897]
- otpb acts causally upstream of or within mammillary body development [PMID 23533176]